Organism: Homo sapiens
Assembly: Heterodimer

Components:
1. CEBPB (CCAAT/enhancer-binding protein beta, UniProt P17676), 1 copy
2. CEBPA (CCAAT/enhancer-binding protein alpha, UniProt P49715), 1 copy

hu.MAP: huMAP3_03010.1
Evidence: physical interaction evidence used in manual assertion (ECO:0000353); intact:EBI-10890703
References: PMID 23661758, PMID 28186491

Complex: bZIP transcription factor complex, CEBPA-CEBPB
Complex Portal accession: CPX-509

Transcription factor complex which binds to a specific DNA consensus sequence to regulate transcription.

Properties: Dimerization is mediated by the basic leucine-zipper (bZIP) 60-80 amino acid domain, consisting of a highly conserved DNA binding basic region and a more diversified leucine zipper dimerization region. The latter domain adopts an alpha helical structure where leucine, or leucine-like, side chains line up on the same side of the helix and interact with the alpha helix of the leucine zipper of the other family member to enable dimer formation. DNA binding specificity appears to be linked to low-affinity binding sites which guide transcription factors to their cognate target sites.

Gene Ontology: RNA polymerase II transcription regulator complex (GO:0090575); regulation of transcription by RNA polymerase II (GO:0006357); nucleus (GO:0005634); DNA-binding transcription factor activity, RNA polymerase II-specific (GO:0000981); RNA polymerase II transcription regulatory region sequence-specific DNA binding (GO:0000977)